# VITAMIN K-DEPENDENT CLOTTING FACTORS, COMBINED DEFICIENCY OF, 1
Organism: Homo sapiens
Source: DisGeNet, disease

Members (2):
1. GGCX, VKORC1